Candidate Homo sapiens genes, from OCR of the figure and alias matching: SKP1

Caption: There are four different MAPK pathways in mammalian cells: extracellular signal-regulated kinase-1 and -2 (Erk1/2), c-Jun N-terminal kinase (JNK), p38MAPK, and extracellular signal-regulated kinase-5 (Erk5/BMK1) [, ]. Erk is mainly activated by mitogenic stimuli such as growth factors and hormones, and JNK and p38 are mostly activated by stress stimuli, and, are, therefore, sometimes categorized as stress kinases. Erk5 is activated by both stress stimuli and growth factors []. MAPKs are activated as part of three-tiered kinase cascades: they are activated by simultaneous phosphorylation on threonine and tyrosine residues by dual-specificity MAP kinase kinases (MAPKK), which are themselves activated by serine/threonine phosphorylation by MAP kinase kinase kinases (MAPKKK) [, ] (). Upstream of MAPKKKs lie additional protein kinases (such as Ste20-related protein kinases) or members of the Ras and Rho families of small GTPases. An additional layer of regulation has been described in proximal tubular epithelial cells in culture, in which activation of Src by PLCγ lies upstream of Ras and activates Erk []. Pathways distinct from the kinase cascades described above can contribute to MAPK activities, and to cell specificity of MAPK activation. This paper will focus only on the role of the Erk1/2 pathway in kidney disease.
Paper: Erk in Kidney Diseases. Denis Feliers, et al. J Signal Transduct. 2011;2011:768512. PMC3135240, F1
Pathway figure: There are four different MAPK pathways in mammalian cells: extracellular signal-regulated kinase-1 and -2 (Erk1/2), c-Jun N-terminal kinase (JNK), p38MAPK, and extracellular signal-regulated kinase-5 (Erk5/BMK1) [, ]
